Possible Homo sapiens genes, matched automatically to the figure's text: FAS, FADD, BID, MCL1, BAX, XIAP, APAF1

Caption: The impact of HT on apoptosis via the extrinsic (left)/intrinsic (right) pathway. HT may act as a direct catalyst, activating the extrinsic pathway through interactions with the death receptor FAS, thereby initiating the caspase cascade. In the intrinsic pathway, HT has been observed to induce the expression of proapoptotic genes while concomitantly repressing the expression of antiapoptotic genes. It has also been demonstrated to participate in the activation of caspase 2. Indirectly, it contributes to apoptosis by disturbing the membrane transport in mitochondria and depolarizing their membrane with the leakage of apoptosis-activating factors. *APAF1- Apoptotic Protease Activating Factor; BAK- Bcl-2 antagonist killer 1 protein; BAX- Bcl-2-associated X protein; BCL-2- B-cell lymphoma 2 protein; BH3- Bcl-2 homology domain 3.; BID- BH3 interacting-domain death agonist; FADD- Fas-associated death domain protein; MCL1-myeloid cell leukemia 1 protein; SMAC- mitochondriaderived activator of caspases; XIAP- X-linked inhibitor of apoptosis
Paper: The role of hyperthermia in modern radiation treatment- state of art. Aneta Borkowska, et al. Radiat Oncol. 2026;21(NA). PMC12821864, F2
Pathway figure: Impact of HT on apoptosis via the extrinsic (left)/intrinsic (right) pathway
